a dec-9-enoyl-[acyl-carrier protein] (cpd48553) in ModelSEED biochemistry

formula C21H37N2O8PRS, charge -2; SMILES *[NH2+][C@@H](COP(=O)([O-])OCC(C)(C)[C@@H](O)C(=O)NCCC(=O)NCCSC(=O)CCCCCCCC=C)C(*)=O

Synonyms: a 9-decenoyl-[acp]; a 9-decenoyl-[acyl-carrier protein]

MetaCyc 9-Decenoyl-ACPs

Formed in:
- O2 + H+ + Decanoyl-ACP + 2 Reduced-ferredoxins <=> 2 H2O + 2 Oxidized-ferredoxins + a dec-9-enoyl-[acyl-carrier protein] (rxn57524)
Consumed in:
- O2 + 2 H+ + 2 Reduced-ferredoxins + a dec-9-enoyl-[acyl-carrier protein] <=> 2 H2O + 2 Oxidized-ferredoxins + a dec-9-ynoyl-[acyl-carrier protein] (rxn57804)